Possible Homo sapiens genes, matched automatically to the figure's text: MTOR, GSK3B, PIK3R6, PIK3R5, PIK3CD, AKT3, AKT1, AKT2, RPTOR, NEDD4, PTEN, PIK3R3, PIK3CB, PIK3R4, PIK3CA, PIK3CG

Caption: Model of the regulation of Nedd4-1 by the PI3K/PTEN-mTORC1 signaling pathway during neurite growth. PI3K catalyzes the phosphorylation of PtdInsP2 to generate PtdInsP3 (e.g., in response to growth factor or hormone stimulation). PTEN converts PtdInsP3 back to PtdInP2 and thus antagonizes the effect of PI3K. Elevated PtdInsP3 levels lead to the phosphorylation of AKT, which further phosphorylates GSK3β and mTORC1. The phosphorylation of GSK3β promotes axon acquisition in neurons (). On the other hand, AKT-dependent activation of mTORC1 stimulates downstream pathways that include the protein translation machinery. Nedd4-1 is important for neurite outgrowth but dispensable for axon acquisition, and its mRNA is a prominent target of regulation by mTORC1 at the translational level. Nedd4-1 is not responsible for PTEN ubiquitination or regulation in developing mammalian neurons.
Paper: Ubiquitin E3 ligase Nedd4-1 acts as a downstream target of PI3K/PTEN-mTORC1 signaling to promote neurite growth. Hung-En Hsia, et al. Proc Natl Acad Sci U S A. 2014 Sep 9;111(36):13205-13210. PMC4246980, Fig. 5
Pathway figure: The regulation of Nedd4-1 by the PI3K/PTEN-mTORC1 signaling pathway during neurite growth
